Ouabain
organism not stated, Comparative Toxicogenomics Database, MeSH D010042

Effects on cell and tissue processes:
- Ouabain results in decreased apoptotic process, in Spiral Ganglion, Neurons, Cells, Cultured (PMID 19441249)
- Ouabain inhibits the reaction [KNG1 protein results in increased calcium-mediated signaling], in Kidney Medulla, Blood Vessels, Endothelial Cells (PMID 18945826)
- Ouabain results in increased cell population proliferation, in Saphenous Vein, Myocytes, Smooth Muscle (PMID 11355010)
- Ouabain results in decreased cellular respiration, in Cerebral Cortex, Astrocytes, Cells, Cultured (PMID 3015986)
- Sodium Chloride deficiency promotes the reaction [Ouabain results in decreased cellular respiration], in Cerebral Cortex, Astrocytes, Cells, Cultured (PMID 3015986)
- Ouabain inhibits the reaction [Norepinephrine results in increased gluconeogenesis] (PMID 6273231)
- Lanthanum inhibits the reaction [Ouabain promotes the reaction [TAC1 protein results in increased histamine secretion mediated by immunoglobulin]], in Peritoneum, Mast Cells, Cells, Cultured (PMID 7682972)
- Lithium inhibits the reaction [Ouabain promotes the reaction [TAC1 protein results in increased histamine secretion mediated by immunoglobulin]], in Peritoneum, Mast Cells, Cells, Cultured (PMID 7682972)
- Ouabain promotes the reaction [TAC1 protein results in increased histamine secretion mediated by immunoglobulin], in Peritoneum, Mast Cells, Cells, Cultured (PMID 7682972)
- Ouabain affects the reaction [Sodium Chloride deficiency results in decreased regulation of cell size], in Cerebral Cortex, Astrocytes, Cells, Cultured (PMID 3015986)
- Ouabain results in increased renal sodium excretion (PMID 7792794)
- Canrenoic Acid inhibits the reaction [Ouabain results in increased vasoconstriction], in Cardiovascular System (PMID 7792794)
- Ouabain inhibits the reaction [Calcium Chloride inhibits the reaction [AGT protein results in increased vasoconstriction]], in Lung, Blood Vessels (PMID 6387720)
- Ouabain results in increased vasoconstriction (PMID 7792794)
- Ouabain results in increased vasoconstriction, in Cardiovascular System (PMID 7792794)
